Organism: Homo sapiens
Source: HGNC, mainclass

Members (845):
1. AATF, AATK, ABCA6, ABCC10, ABCF1, ABHD16A, ABLIM2, ABR, ACAP3, ACBD6, ACMSD, ACSS3, ADAMTSL1, ADAMTSL4, ADCY6, ADCY7, ADGRB2, AEBP1, AEN, AFTPH, AGFG1, AGPAT1, AGPAT5, AIP, AK1, AKAP13, AKT2, ALDH2, ALDH4A1, AMBRA1, AMH, AMOT, AMOTL2, ANAPC1, ANK1, ANK2, ANKH, ANKRD28, ANKRD30B, ANKRD54, ANP32A, ANTXR1, AOPEP, AP1B1, AP1S1, AP2A1, AP3S2, APBB3, APOLD1, ARB2A
2. ARF1, ARFGAP1, ARHGAP10, ARHGAP24, ARHGAP6, ARHGEF11, ARHGEF2, ARID4B, ARL10, ARL15, ARL2, ARMC9, ARNT2, ARPP21, ARRB1, ASB2, ASH1L, ASTN1, ATAD2, ATF2, ATF5, ATG2A, ATG4D, ATP10A, ATP11C, ATP2B2, ATP5MK, ATP6V0A1, ATXN10, B3GNT2, B9D1, BAALC, BABAM2, BBC3, BCAS1, BCL3, BCL7C, BECN1, BID, BIRC6, BIRC7, BMP2K, BOP1, BTG4, C16orf74, C4orf50, CACHD1, CACNG8, CADM2, CALCR
3. CALR, CAMK1D, CAMSAP3, CAMTA2, CAPN15, CASC3, CBX5, CCAR1, CCDC186, CCDC40, CCDC92B, CCNF, CCNYL1, CCPG1, CD22, CD58, CDC16, CDC20B, CDC37, CDC5L, CDC73, CDH13, CDH23, CDK4, CELSR3, CERS6, CFAP44, CHCHD3, CHD2, CHLSN, CHM, CHPF2, CHRDL2, CHRM2, CHST11, CIT, CKAP5, CKS1B, CKS2, CLCN5, CLDN11, CLU, CLUH, CLYBL, CMIP, CNNM4, COL17A1, COL18A1, COL27A1, COL3A1
4. COL4A2, COL5A2, COL7A1, COLQ, COMT, COPG1, COPZ1, COPZ2, COX7C, CPE, CPNE4, CPSF1, CREB3, CRYGN, CRYL1, CTBP2, CTDSP1, CTDSP2, CTDSPL, CTIF, CTNNA3, CTPS2, CUL2, CUL4A, CUX2, CYLD, CYP19A1, CYRIB, DALRD3, DAPK3, DBNL, DCAF6, DCC, DDIT3, DDR1, DDX5, DDX52, DDX54, DENND1A, DENND4A, DGAT1, DGCR8, DGKZ, DHRS3, DHX30, DICER1, DIP2C, DIS3L2, DKC1, DLG1
5. DMD, DMXL1, DNAJC5, DNM2, DNM3, DNMT3A, DOCK10, DOCK2, DOCK3, DOCK5, DPCD, DPH6, DPY19L1, DRD2, DSCAM, DTL, DVL1, DYM, DYRK1B, EBF3, EBNA1BP2, ECHS1, EDA, EED, EEF1G, EGFL6, EGFL7, EHHADH, EIF3C, EIF4A2, EIF4G3, EIF4H, ELMO1, ELOVL1, EML2, ENDOV, ENO1, EPCAM, EPHB2, ERBB2, ERBB4, ERC2, ERI1, ESRP2, EVL, EXOC4, EXOC7, EXOSC4, EYA2, EZH1
6. F13A1, FADS1, FAM114A1, FAM120B, FAM184A, FAM50A, FAM78B, FAM83H, FAM89A, FARP1, FARP2, FASTKD2, FAT2, FBRSL1, FBXL18, FBXL7, FBXW7, FGF13, FGF14, FHIT, FKBP1A, FKBP5, FLVCR2, FMO3, FOCAD, FOXP1, FOXP2, FOXP4, FSTL1, FSTL4, FUBP3, FUT8, FXYD3, FZD8, GAB1, GABRA3, GABRE, GALNT1, GALNT10, GALNT17, GALNT7, GATAD2A, GCH1, GCN1, GDF15, GDF5, GFI1B, GIPR, GNAI2, GNAO1
7. GOLGA8A, GOLGA8B, GOSR2, GPC1, GPC5, GPR108, GRID1, GRK5, GRM8, GTF2F1, GTF3C5, GULP1, HAUS4, HBS1L, HDAC4, HEATR6, HECTD4, HECW1, HGS, HLA-B, HMGA1, HNF4A, HNRNPA3, HNRNPK, HOXB3, HOXC5, HOXD1, HOXD4, HPS1, HPSE2, HS3ST3A1, HS3ST4, HS6ST3, HSF2BP, HSP90B1, HTR2C, HUWE1, IARS1, IGF1R, IGF2, IGF2BP2, IGSF10, IHH, IK, IKBKE, IL18RAP, IL1RAPL1, IMMT, INTS11, IPO9
8. IRAK3, IRF8, ISOC1, ITCH, ITGAL, JAG1, JAG2, JMJD1C, KALRN, KANSL2, KAT2B, KCNIP4, KCNK1, KCNT2, KCTD1, KDM1A, KDM2B, KDM5C, KHSRP, KIAA0930, KIAA1217, KIF18B, KIF1B, KIFC3, KIRREL3, KLB, KLF7, KLHL25, KLHL3, KRIT1, KRT15, L2HGDH, L3MBTL4, LAMA5, LAMB3, LAPTM5, LARGE1, LARP1, LASP1, LCN6, LDLR, LDLRAD3, LDLRAD4, LEMD1, LFNG, LIFR, LIMA1, LIN7A, LINGO2, LMBRD2
9. LMNB2, LONRF1, LPCAT1, LPIN1, LPP, LRMDA, LRP1, LRRC26, LRRC69, LRWD1, LSP1, LYRM4, LYST, MAD1L1, MALL, MAP2K4, MAP7D2, MAPK10, MAPK8IP3, MARF1, MARS1, MAST1, MCAM, MCM7, MCU, MEAF6, MED13L, MED24, MED25, MEGF6, MEGF8, MEIS2, MEST, METAP1, MGA, MGAT4B, MGAT5, MGRN1, MIB1, MICAL2, MICAL3, MIIP, MINPP1, MISP3, MLLT3, MLLT6, MLPH, MPP7, MRC1, MRE11
10. MS4A4E, MTMR3, MTRNR2L8, MTUS1, MUC5B, MXD4, MYH6, MYH7, MYH7B, MYH9, MYLIP, MYO1E, MYO5B, MYO5C, MYOM2, MZT2A, NAA25, NAALADL2, NADSYN1, NALF1, NAV1, NAV2, NDE1, NDRG2, NDUFAF6, NDUFS8, NEFL, NELFA, NELFE, NETO1, NEURL1B, NFATC2, NFATC2IP, NFE2L2, NFYC, NGFR, NHERF1, NHS, NHSL1, NMES1, NMNAT1, NOL6, NOP56, NOS1AP, NOTCH1, NOTCH3, NPC2, NR2F2, NRBP2, NRDC
11. NRXN1, NSMF, NSRP1, NTMT2, NUMA1, NUP210L, NVL, NXF1, ODF2L, OPLAH, OSBP, OSBP2, P4HA2, PABPC1, PACSIN3, PADI3, PANK1, PANK2, PANK3, PATJ, PAX5, PC, PCBD2, PCDH15, PCED1B, PCNX3, PDCD4, PDE2A, PDE4D, PDHX, PDIA5, PER1, PFDN6, PFKFB3, PFKFB4, PFKM, PHC2, PHF2, PHLDB1, PIAS3, PIEZO1, PIEZO2, PIGL, PIGT, PIM3, PINK1, PINX1, PISD, PITPNC1, PITPNM2
12. PKD1, PLCD3, PLCG1, PLCL2, PLD3, PLEC, PLEKHA1, PLEKHJ1, PLPP1, PMP22, PNKD, POFUT1, POLG, POLM, POLR1F, POLR2F, POLR3F, POR, POU2F2, PPARGC1B, PPFIA1, PPP2R1A, PPP3CA, PPP6R1, PRDM16, PRIM2, PRKCA, PRKCB, PRKD2, PRKG1, PRMT1, PRRC2A, PSME2, PTBP1, PTK2, PTK2B, PTMA, PTOV1, PTPN3, PTPRJ, PTPRN, PTPRN2, PURB, PYCR2, PYROXD2, QARS1, R3HDM1, RAB11FIP4, RAB3GAP2, RAB40B
13. RABL6, RAD21, RADX, RALGAPB, RALY, RANGAP1, RAPGEF2, RAPGEFL1, RASSF3, RBBP8, RBFOX1, RBM47, RBMS1, RBPMS2, RCL1, REXO1, RGS19, RGS22, RGS6, RIC8A, RIPK4, RIPOR3, RNF130, RNF170, RNF216, RNF220, RNF5, RNPEP, ROPN1L, RPL10A, RPL28, RPL8, RPS19, RPS6KA1, RPS6KA2, RPS6KA4, RTCA, RTN1, RTN4R, RUBCN, RUNX3, RUVBL2, RXRA, RYR2, SBNO1, SCARA3, SCARA5, SCD5, SCHIP1, SCP2
14. SCRIB, SCUBE2, SDCCAG8, SEC24B, SEMA3B, SEMA3F, SEMA4G, SEMA5A, SEMA7A, SEPTIN6, SFRP1, SGCZ, SGIP1, SH2B2, SH3BGR, SH3TC2, SHANK2, SHMT1, SHOC2, SHROOM3, SIDT1, SIPA1, SKA2, SKAP1, SLA, SLC12A3, SLC12A7, SLC12A8, SLC16A3, SLC25A13, SLC25A15, SLC25A17, SLC25A21, SLC26A6, SLC35B2, SLC35F3, SLC35F5, SLC39A1, SLC6A16, SLC7A5, SLIT2, SLIT3, SMC1A, SMC4, SNAPC5, SNCB, SND1, SNX8, SON, SORCS2
15. SOX6, SP4, SPACA6, SPAG16, SPATA13, SPINK8, SPTB, SPTBN5, SREBF1, SREBF2, SRSF2, SSH1, ST3GAL3, ST6GALNAC5, ST7, ST8SIA4, STIM1, STIMATE, STMN1, STRN3, STS, STXBP5L, SUPT3H, SVIL, SYNGAP1, SYT1, SYT12, SYVN1, SZT2, TANC1, TANGO2, TARS2, TATDN1, TBC1D17, TBC1D2, TCEANC2, TCIRG1, TECR, TECTB, TEDC2, TENM3, TENM4, TESK1, TIGD1, TLE3, TLN1, TLN2, TMCC3, TMEM132C, TMEM164
16. TMEM179B, TMEM181, TMEM187, TMEM232, TMEM245, TMEM258, TMEM39B, TMEM42, TMEM94, TMF1, TNFAIP6, TNFRSF1B, TNIK, TNK2, TNKS, TNPO1, TNS1, TNS2, TOM1, TOMM40L, TONSL, TP63, TPCN1, TPCN2, TPRA1, TPST2, TRAF2, TRAPPC14, TRAPPC4, TRIB2, TRIM11, TRIM25, TRIM28, TRIP6, TRMT2A, TRPC6, TRPM1, TRPM3, TRRAP, TTC21A, TTC27, TTF2, TTMP, TUFM, TUFT1, UBA7, UBAC2, UBTF, UCK2, UCKL1
17. UGCG, UGT8, UHRF1, ULK3, UMPS, UNC119B, USP15, USP20, VAV3, VGLL1, VMA12, VMP1, VPS39, VTI1A, VWA5B2, VWA8, WDR1, WDR26, WDR44, WDR46, WDR82, WDR91, WLS, WNT9A, WWP2, XKR6, XXYLT1, YPEL2, ZBTB20, ZC3H12A, ZCRB1, ZDHHC14, ZFPM1, ZFR, ZNF107, ZNF141, ZNF207, ZNF385B, ZNF653, ZNF710, ZNF766, ZNRF2, ZRANB2, ZSCAN22, ZYX

Category: MicroRNA protein coding host genes